L-tryptophan biosynthesis in Methanocorpusculum labreanum (strain ATCC 43576 / DSM 4855 / Z)

Class: Amino-acid biosynthesis

Sub-pathway: L-tryptophan from chorismate
Step 2 of 5: Anthranilate phosphoribosyltransferase, gene trpD (Mlab_1397), UniProt A2STA7, EC 2.4.2.18
  N-(5-phospho-beta-D-ribosyl)anthranilate + diphosphate = 5-phospho-alpha-D-ribose 1-diphosphate + anthranilate [RHEA:11768]
  Cofactors: Mg(2+)
  Function: Catalyzes the transfer of the phosphoribosyl group of 5-phosphorylribose-1-pyrophosphate (PRPP) to anthranilate to yield N-(5'-phosphoribosyl)-anthranilate (PRA).
  Evidence for the pathway: by sequence model
Step 5 of 5: Tryptophan synthase beta chain, gene trpB (Mlab_1394), UniProt A2STA4, EC 4.2.1.20
  (1S,2R)-1-C-(indol-3-yl)glycerol 3-phosphate + L-serine = D-glyceraldehyde 3-phosphate + L-tryptophan + H2O [RHEA:10532]
  Cofactors: pyridoxal 5'-phosphate
  Function: The beta subunit is responsible for the synthesis of L-tryptophan from indole and L-serine.
  Evidence for the pathway: by sequence model
